Candidate Homo sapiens genes, from OCR of the figure and alias matching: GSK3B, BAD, BAX

Caption: Intracellular signaling involved in cardioprotective response stimulated by ischemic postconditioning (PostC) in cardiac cells. This figure illustrates that PostC activates cellular survival pathways mediated by PI3K/Akt and increases cytosolic levels of NO in cardiac cells. This increase in NO biosynthesis activates intracellular signaling mediated by GC/cGMP/PKG pathway that produces increments in the activity of mKATP channels, preserving the mitochondrial bioenergetics, and preventing the prolonged opening of the MPTP. The arrows represent activation signal and “T” bars represent inhibition signal.
Paper: Recent Advances in Pharmacological and Non-Pharmacological Strategies of Cardioprotection. Afonso Caricati-Neto, et al. Int J Mol Sci. 2019 Aug;20(16):4002. PMC6720817, F4
Pathway figure: Intracellular signaling involved in cardioprotective response stimulated by ischemic postconditioning (PostC) in cardiac cells
